# Hyaluronan-derived disaccharide
KEGG glycan G02170
Also called: (GlcNAc)1 (L4-en-thrHexA)1

[Properties]
* Mass: 395.3
* Composition: (GlcNAc)1 (L4-en-thrHexA)1

[Reactions]
* Hyaluronic acid <=> n Hyaluronan-derived disaccharide (R06242, EC 4.2.2.1)

[Comment]
* Same as: C04794

[Cross-references]
* CCSD
* :
* 29161
* 32062
* 41859
* GlyTouCan:
* G32524IC
* JCGGDB:
* JCGG-STR009252
